Cholesterol Regulatory Pathway (SBML model, repository KevinJChen/cellcollective) (part 2 of 2)

Publication: PMID 19025648

BACKGROUND: Qualitative dynamics of small gene regulatory networks have been studied in quite some details both with synchronous and asynchronous analysis. However, both methods have their drawbacks: synchronous analysis leads to spurious attractors and asynchronous analysis lacks computational efficiency, which is a problem to simulate large networks. We addressed this question through the analysis of a major biosynthesis pathway. Indeed the cholesterol synthesis pathway plays a pivotal role in dislypidemia and, ultimately, in cancer through intermediates such as mevalonate, farnesyl pyrophosphate and geranyl geranyl pyrophosphate, but no dynamic model of this pathway has been proposed until now. RESULTS: We set up a computational framework to dynamically analyze large biological networks. This framework associates a classical and computationally efficient synchronous Boolean analysis with a newly introduced method based on Markov chains, which identifies spurious cycles among the results of the synchronous simulation. Based on this method, we present here the results of the analysis of the cholesterol biosynthesis pathway and its physiological regulation by the Sterol Response Element Binding Proteins (SREBPs), as well as the modeling of the action of statins, inhibitor drugs, on this pathway. The in silico experiments show the blockade of the cholesterol endogenous synthesis by statins and its regulation by SREPBs, in full agreement with the known biochemical features of the pathway. CONCLUSION: We believe that the method described here to identify spurious cycles opens new routes to compute large and biologically relevant models, thanks to the computational efficiency of synchronous simulation. Furthermore, to the best of our knowledge, we present here the first dynamic systems biology model of the human cholesterol pathway and several of its key regulatory control elements, hoping it would provide a good basis to perform in silico experiments and confront the resulting properties with published and experimental data. The model of the cholesterol pathway and its regulation, along with Boolean formulae used for simulation are available on our web site http://Bioinformaticsu613.free.fr. Graphical results of the simulation are also shown online. The SBML model is available in the BioModels database http://www.ebi.ac.uk/biomodels/ with submission ID: MODEL0568648427.

- pSREBP: symbol S_25; initial 0; levels 0-1. Precursor to SREBP (mostly SREBP2 but to a lesser degree SREBP1) Sterol regulatory element-binding protein 1 (Homo sapiens), UniProt ID:P36956 Sterol regulatory element-binding protein 2 (Homo sapiens), UniProt ID:&
- Cyp51_RNA: symbol S_26; initial 0; levels 0-1. Transcript of CYP51A1 cytochrome P450, family 51, subfamily A, polypeptide 1 [&nbs
- HMG_CoA_Synthase: symbol S_27; initial 0; levels 0-1. Can occur in the mitochondria or in the cytoplasm: Hydroxymethylglutaryl-CoA synthase, mitochondrial (Homo sapiens), UniProt ID: P54868 Hydroxymethylglutaryl-CoA synthase, cytoplasmic (Homo sapiens
- FPP_Synthase_RNA: symbol S_28; initial 0; levels 0-1. Transcript of: FDPS far
- mSREBP: symbol S_29; initial 0; levels 0-1. SREBP (mostly SREBP2 but to a lesser degree SREBP1) Sterol regulatory element-binding protein 1 (Homo sapiens), UniProt ID:P36956 Sterol regulatory element-binding protein 2 (Homo sapiens),
- HMG_CoA_Reductase_gene: symbol S_30; initial 0; levels 0-1. HMGCR ? 3-hydroxy-3-methylglutaryl-CoA reductase [Homo sapiens]
- FPP_Synthase: symbol S_31; initial 0; levels 0-1. Farnesyl pyrophosphate synthase UniProt ID: P14324
- FPP_Synthase_gene: symbol S_32; initial 0; levels 0-1. FDPS farnesyl diphosphate synthase [ Homo sapiens (human) ], Gene ID: 2224
- Septdehydrocholesterol: symbol S_33; initial 0; levels 0-1. 7-dehydrocholesterol Molecular Formula: C
- Geranyl_pyrophosphate: symbol S_34; initial 0; levels 0-1. geranyl diphosphate Molecular Formula: C

Logical rules
- Cyp51_gene: level 1 if S_29 = 1; otherwise 0
   inputs: mSREBP (activates)
   Mature SREBP activates the cyp 51 gene [1].
- Squaline: level 1 if S_12 = 1; otherwise 0
   inputs: Farnesyl_pyrophosphate (activates)
   Farnesyl pyrophosphate activates squaline [1].
- Acetyl_CoA_acetyltransferase_gene: level 1 if S_29 = 1; otherwise 0
   inputs: mSREBP (activates)
   Mature SREBP activates the acetyl CoA acetyltransferase gene [1].
- Acetyl_CoA_acetyltransferase_RNA: level 1 if S_3 = 1; otherwise 0
   inputs: Acetyl_CoA_acetyltransferase_gene (activates)
   Acetyl CoA acetyltransferase gene activates its mRNA product [1].
- Desmosterol: level 1 if S_14 = 1; otherwise 0
   inputs: Lanosterol (activates)
   Lanosterol activates desmosterol [1].
- HMG_CoA_Synthase_gene: level 1 if S_29 = 1; otherwise 0
   inputs: mSREBP (activates)
   Mature SREBP activates HMG CoA synthase gene [4].
- Mevalonyl_pyrophosphate: level 1 if S_9 = 1; otherwise 0
   inputs: Mevalonic_Acid (activates)
   Mevalonic acid activates mevalonyl pyrophosphate [1].
- Cholesterol: level 1 if S_5 = 1 or S_33 = 1; otherwise 0
   inputs: Desmosterol (activates), Septdehydrocholesterol (activates)
   Desmosterol or sepdehydrocholesterol activate cholesterol [1].
- Mevalonic_Acid: level 1 if S_19 = 1 and S_23 = 1; otherwise 0
   inputs: HMG_CoA_Reductase (activates), HMG_CoA (activates)
   HMG-CoA reductase and HMG-CoA activates mevalonic acid [1].
- HMG_CoA_Synthase_RNA: level 1 if S_6 = 1; otherwise 0
   inputs: HMG_CoA_Synthase_gene (activates)
   HMG synthase gene activates HMG CoA synthase RNA [1].
- Insig_SREBP_SCAP: level 1 if not (S_8 = 1); otherwise 0
   inputs: Cholesterol (inhibits)
   Cholesterol is a negative regulator of Insig SREBP-SCAP [1].
- Farnesyl_pyrophosphate: level 1 if S_34 = 1 and not (S_31 = 1); otherwise 0
   inputs: Geranyl_pyrophosphate (activates), FPP_Synthase (inhibits)
   Farnesyl pyrophosphate is activated when geranyl pyrophosphate is active and not FPP synthase [1].
- HMG_CoA_Reductase_RNA: level 1 if S_30 = 1; otherwise 0
   inputs: HMG_CoA_Reductase_gene (activates)
   HMG CoA reductase gene activates HMG CoA reductase [1].
- Lanosterol: level 1 if S_2 = 1; otherwise 0
   inputs: Squaline (activates)
   Squalene actives lanosterol [1].
- Dimethyl_allyl_pyrophosphate: level 1 if S_22 = 1; otherwise 0
   inputs: Isopentenyl_pyrophosphate (activates)
   Isopentenyl pyrophosphate activates dimethyl allylpyrophosphate [1].
- Acetyl_CoA: level 1 if S_16 = 1; otherwise 0
   inputs: Acetyl_CoA (activates)
   Acetyl CoA activates itself [1].
- Cyp51: level 1 if S_26 = 1; otherwise 0
   inputs: Cyp51_RNA (activates)
   The cyp 51 mRNA activates the cyp 51 protein [1].
- SREBP_SCAP: level 1 if S_11 = 1 and not (S_21 = 1); otherwise 0
   inputs: Insig_SREBP_SCAP (activates), Statins (inhibits)
   Insig SREBP-SCAP activates SREBP-SCAP; statins inactivate SREBP-SCAP and dominate over insig SREBP-SCAP [1].
- HMG_CoA: level 1 if S_20 = 1 and S_16 = 1 and S_27 = 1; otherwise 0
   inputs: Acetyl_CoA (activates), Acetoacetyl_CoA (activates), HMG_CoA_Synthase (activates)
   Acetoacetyl CoA activates HMG CoA when acetyl CoA and HMG CoA synthase are active [1].
- Acetoacetyl_CoA: level 1 if S_16 = 1 and S_24 = 1; otherwise 0
   inputs: Acetyl_CoA (activates), Acetyl_CoA_acetyltransferase (activates)
   Acetyl CoA and acteyl CoA acetyltransferase activate Acetoacetyl CoA [1].
- Statins: level 1 if S_21 = 1; otherwise 0
   inputs: Statins (activates)
   Statins activate themselves in this model [1].
- Isopentenyl_pyrophosphate: level 1 if S_7 = 1; otherwise 0
   inputs: Mevalonyl_pyrophosphate (activates)
   Mevalonyl pyrophosphate actives isopentenyl pyrophosphate [1].
- HMG_CoA_Reductase: level 1 if S_13 = 1 and not (S_21 = 1); otherwise 0
   inputs: HMG_CoA_Reductase_RNA (activates), Statins (inhibits)
   HMG CoA reductase RNA activates HMG CoA reductase; statins deactivates HMG CoA reductase and is dominant over HMG CoA reductase RNA [1].
- Acetyl_CoA_acetyltransferase: level 1 if S_4 = 1; otherwise 0
   inputs: Acetyl_CoA_acetyltransferase_RNA (activates)
   Acetyl_CoA_acetyltransferase_RNA positively regulates Acetyl_CoA_acetyltransferase [1, 2, 3, 4]
- pSREBP: level 1 if S_18 = 1; otherwise 0
   inputs: SREBP_SCAP (activates)
   SREBP SCAP activates premature SREBP [1].
- Cyp51_RNA: level 1 if S_1 = 1; otherwise 0
   inputs: Cyp51_gene (activates)
   The CYP 51 gene activates CYP 51 mRNA [1].
- HMG_CoA_Synthase: level 1 if S_10 = 1; otherwise 0
   inputs: HMG_CoA_Synthase_RNA (activates)
   HMG CoA synthase RNA activates HMG CoA synthase [1].
- FPP_Synthase_RNA: level 1 if S_32 = 1; otherwise 0
   inputs: FPP_Synthase_gene (activates)
   FPP synthase gene activates FPP synthase RNA [1].
- mSREBP: level 1 if S_25 = 1; otherwise 0
   inputs: pSREBP (activates)
   Premature SREBP activates mature SREBP [1].
- HMG_CoA_Reductase_gene: level 1 if S_29 = 1; otherwise 0
   inputs: mSREBP (activates)
   Mature SREBP activates HMG CoA reductase gene [1].
- FPP_Synthase: level 1 if S_28 = 1; otherwise 0
   inputs: FPP_Synthase_RNA (activates)
   FPP synthase RNA activates FPP synthase [1]
- FPP_Synthase_gene: level 1 if S_29 = 1; otherwise 0
   inputs: mSREBP (activates)
   Mature SREBP activates FPP synthase gene [1].
- Septdehydrocholesterol: level 1 if S_14 = 1; otherwise 0
   inputs: Lanosterol (activates)
   Lanosterol activates septdehydrocholesterol [1].
- Geranyl_pyrophosphate: level 1 if S_22 = 1 or S_15 = 1; otherwise 0
   inputs: Dimethyl_allyl_pyrophosphate (activates), Isopentenyl_pyrophosphate (activates)
   Dimethyl allyl pyrophosphate and isopentenyl pyrophosphate activate geranyl pyrophosphate [1].